unm_m613 (ZFIN:ZDB-GENE-070117-232)
Organism: Danio rerio
Type: Gene Ontology causal activity model

Annotated activities:
- ZDB-GENE-070117-232 acts causally upstream of or within ventricular system development [PMID 9007242]
- ZDB-GENE-070117-232 acts causally upstream of or within central nervous system maturation [PMID 9007242]